Curated chemical-gene interactions, Comparative Toxicogenomics Database
Organism: Danio rerio

The compound results in increased expression of mRNA:
- hspb11, pdlim3b (PMID 22205996)

Compound: Disulfoton (MeSH D004222)
